Relations of Homo sapiens ALDH3A1 in Comparative Toxicogenomics Database, through Pathway Commons
This database curates links between chemicals and genes. Its gene-to-gene pairs are inferred by rule, often only because both genes are linked to the same chemical, so the cited papers may not show a direct effect.

ALDH3A1 catalyses a step that follows the step catalysed by ADH1B [PMID 2296157, 3466164, 6487654, 9823300, 10424772, 11762128 and 7 more]; ADH1C [PMID 2296157, 3466164, 6487654, 9823300, 10424772, 11762128 and 6 more]; ADH4 [PMID 2296157, 3466164, 6487654, 9823300, 10424772, 11762128 and 6 more]; ALDH2 [PMID 10940605, 18940187]; CGA [PMID 18940187, 22285649]; CYP2E1 [PMID 8627510, 10620320, 12616643, 17084996, 17084997, 18845238 and 1 more].
ALDH3A1 changes the state of CP [PMID 16756764, 18591790].
ALDH3A1 controls consumption of 2-hexenal [PMID 11306050]; 4-(diethylamino)benzaldehyde [PMID 25512087]; 4-hydroxynon-2-enal [PMID 22339434]; 4-nitrophenyl acetate [PMID 21349255]; Aldophosphamide [PMID 10856427]; acetaldehyde [PMID 12616643, 18940187]; benzaldehyde [PMID 10856427, 21349255, 23220590, 25512087]; disulfiram [PMID 18591790]; hexanal [PMID 11306050]; non-2-enal [PMID 11306050]; oct-2-enal [PMID 11306050]; propanal [PMID 19822198, 21256123].
ALDH3A1 controls production of diethyldithiocarbamic acid [PMID 18591790].
ALDH3A1 has its expression controlled by AHR [PMID 20619336]; NAT10 [PMID 35877022]; PPARA [PMID 19710929]; TGFB1 [PMID 30165855, 32980322].
ALDH3A1 is affected by 17beta-estradiol [PMID 19619570, 30165855]; 2,3,7,8-tetrachlorodibenzodioxine [PMID 1416978, 1953764, 7828219, 8148869, 9496914, 10677587 and 35 more]; 3,3',4,4',5-pentachlorobiphenyl [PMID 19692669, 20959002, 23196670, 23994337, 29738842, 32119087]; 3-methylcholanthrene [PMID 1416978, 20713471, 28601433]; Arsenic [PMID 19818359]; CH-223191 [PMID 28655636]; Indeno[1,2,3-cd]pyrene [PMID 32251684]; Lactic Acid [PMID 30851411]; MeIQx [PMID 20816883]; N,N-diethyl-m-toluamide [PMID 27091632]; O-methyleugenol [PMID 32234424]; Omeprazole [PMID 12040753]; PhIP [PMID 20816883, 33945839]; Resveratrol [PMID 23557933]; S-(1,2-dichlorovinyl)-L-cysteine [PMID 35811015]; aflatoxin B1 [PMID 20106945, 23630614, 25378103, 27153756, 32234424]; all-trans-retinoic acid [PMID 15470086, 16614850]; arsenite(3-) [PMID 23974009]; benzo[a]pyrene [PMID 8148869, 14625279, 14645679, 15034205, 15894712, 16545412 and 15 more]; beta-naphthoflavone [PMID 1416978, 17998271, 23994337, 25218365, 28601433, 32151702]; bis(2-chloroethyl) sulfide [PMID 25102026]; bisphenol A [PMID 20170705, 31601247]; butan-1-ol [PMID 29432896]; chloropicrin [PMID 26352163, 28476498]; cimetidine [PMID 23220590].
ALDH3A1 is affected by cisplatin [PMID 27392435]; cobalt dichloride [PMID 14645679, 19376846]; cyclosporin A [PMID 20106945]; desferrioxamine B [PMID 14645679]; dibenzo[a,l]pyrene [PMID 31255691, 32890658]; dioxygen [PMID 14645679]; endosulfan [PMID 26159488]; ethanol [PMID 29432896]; formaldehyde [PMID 27664576]; glycidyl methacrylate [PMID 36641056]; hydrogen peroxide [PMID 32980322]; hydroquinone [PMID 31256213]; leflunomide [PMID 28988120]; nickel atom [PMID 25583101]; nickel dichloride [PMID 14645679]; paracetamol [PMID 29067470, 33387578]; perfluorononanoic acid [PMID 32588087]; phenanthrene [PMID 32890658]; picene [PMID 32251684]; pirinixic acid [PMID 19710929]; progesterone [PMID 18037150]; propiconazole [PMID 30293151]; pyrene [PMID 32890658]; silicon dioxide [PMID 23806026]; simvastatin [PMID 17428261].
ALDH3A1 is affected by sodium arsenite [PMID 25879800, 29301061, 34032870]; temozolomide [PMID 31758290]; tetraphene [PMID 32890658]; urethane [PMID 28818685]; valproic acid [PMID 29501571].